7,8-dihydroneopterin triphosphate biosynthesis in Azotobacter vinelandii (strain DJ / ATCC BAA-1303)

Class: Cofactor biosynthesis

Sub-pathway: 7,8-dihydroneopterin triphosphate from GTP
Step 1 of 1: GTP cyclohydrolase 1, gene folE (Avin_23690), UniProt C1DHG2, EC 3.5.4.16
  GTP + H2O = 7,8-dihydroneopterin 3'-triphosphate + formate + H(+) [RHEA:17473]
  Evidence for the pathway: by sequence model
Step 1 of 1: GTP cyclohydrolase FolE2, gene folE2 (Avin_29210), UniProt C1DM03, EC 3.5.4.16
  GTP + H2O = 7,8-dihydroneopterin 3'-triphosphate + formate + H(+) [RHEA:17473]
  Function: Converts GTP to 7,8-dihydroneopterin triphosphate.
  Evidence for the pathway: by sequence model
